Data on one enzyme class from the literature (BRENDA) (part 7 of 9)

Ngo, H.P.; Hong, S.H.; Oh, D.K.; Kang, L.W. Expression, crystallization and preliminary X-ray crystallographic analysis of aldehyde dehydrogenase (ALDH) from Bacillus cereus (2013), Acta Crystallogr. Sect. F, 69, 528-531.
Organisms: Bacillus cereus, Bacillus cereus ATCC 10876
Substrates and products: acetaldehyde + NAD+ + H2O -> acetate + NADH + H+ [Bacillus cereus, Bacillus cereus ATCC 10876]
Cofactors: NAD+ [Bacillus cereus]
Subunits: homotetramer (4 * 55600, recombinant enzyme plus 13 additional residues from the pRSF Duct-1 vector, SDS-PAGE) [Bacillus cereus]
Molecular weight: 55600 Da (4 * 55600, recombinant enzyme plus 13 additional residues from the pRSF Duct-1 vector, SDS-PAGE) [Bacillus cereus]
Crystal structure: hanging drop vapor diffusion method, using 0.15 M DL-malic acid pH 7.0, 18%(w/v) PEG 3350 [Bacillus cereus]
Cloning: expressed in Escherichia coli ER2566 cells [Bacillus cereus]
Purification: immobilized metal-ion affinity column chromatography [Bacillus cereus]

Eggert, M.W.; Byrne, M.E.; Chambers, R.P. Kinetic involvement of acetaldehyde substrate inhibition on the rate equation of yeast aldehyde dehydrogenase (2012), Appl. Biochem. Biotechnol., 168, 824-833.
Organisms: Saccharomyces cerevisiae
Substrates and products: acetaldehyde + NAD+ + H2O -> acetate + NADH + H+
Cofactors: NAD+
Inhibitors (-): acetaldehyde (acetaldehyde inhibition of the enzyme is initiated below concentrations of 0.05 mM in the presence of 0.5 mM NAD or less); NADH (while acetaldehyde alone (1.6 mM) as an inhibiting factor yields a relative rate around 38% of the maximum experimental rate, the result with 0.18 mM initial NADH is 13% of the maximum experimental rate and further declines to 6.5% at 0.4 mM NADH)
Ki: 0.162 mM for NADH (at 22°C and pH 7.8); 2.55 mM for acetaldehyde (at 22°C and pH 7.8)

Stiti, N.; Adewale, I.O.; Petersen, J.; Bartels, D.; Kirch, H.H. Engineering the nucleotide coenzyme specificity and sulfhydryl redox sensitivity of two stress-responsive aldehyde dehydrogenase isoenzymes of Arabidopsis thaliana (2011), Biochem. J., 434, 459-471.
Organisms: Arabidopsis thaliana
Substrates and products: (E)-2-nonenal + NAD+ + H2O -> (E)-non-2-enoate + NADH + H+; 4-hydroxynonenal + NAD+ + H2O -> ? + NADH + H+; acetaldehyde + NAD+ + H2O -> acetate + NADH + H+; dodecanal + NAD+ + H2O -> dodecanoate + NADH + H+; dodecanal + NAD+ + H2O -> dodecanoate + NADH + H+ (best substrate); hexanal + NAD+ + H2O -> hexanoate + NADH + H+; no activity with NADP+. Saturated aldehydes are preferred over unsaturated aldehydes, irrespective of chain length; nonanal + NAD+ + H2O -> nonanoate + NADH + H+; octanal + NAD+ + H2O -> octanoate + NADH + H+; propionaldehyde + NAD+ + H2O -> propanoate + NADH + H+; trans-2-hexenal + NAD+ + H2O -> (E)-hex-2-enoate + NADH + H+
Cofactors: NAD+ (dependent on, no activity with NADP+)
KM: 0.003 mM for trans-2-nonenal (in 100 mM sodium diphosphate, at pH 8.0 and 22°C); 0.005 mM for dodecanal (in 100 mM sodium diphosphate, at pH 8.0 and 22°C); 0.008 mM for Nonanal (in 100 mM sodium diphosphate, at pH 8.0 and 22°C); 0.029 mM for octanal (in 100 mM sodium diphosphate, at pH 8.0 and 22°C); 0.0403 mM for 4-hydroxynonenal (in 100 mM sodium diphosphate, at pH 8.0 and 22°C); 0.071 mM for hexanal (in 100 mM sodium diphosphate, at pH 8.0 and 22°C); 0.119 mM for NAD+ (wild type enzyme, with nonanal as cosubstrate, in 100 mM sodium diphosphate, at pH 8.0 and 22°C); 0.18 mM for trans-2-hexenal (in 100 mM sodium diphosphate, at pH 8.0 and 22°C); 0.421 mM for NAD+ (wild type enzyme, with hexanal as cosubstrate, in 100 mM sodium diphosphate, at pH 8.0 and 22°C); 0.496 mM for NAD+ (mutant enzyme I200V, with hexanal as cosubstrate, in 100 mM sodium diphosphate, at pH 8.0 and 22°C); 0.51 mM for propionaldehyde (in 100 mM sodium diphosphate, at pH 8.0 and 22°C); 3.218 mM for NAD+ (mutant enzyme I200G, with hexanal as cosubstrate, in 100 mM sodium diphosphate, at pH 8.0 and 22°C)
Localisation: cytosol (isoform ALDH3H1)
Variants: C247S (the mutant shows slightly reduced activity compared to the wild type enzyme); C253S (the mutation abolishes enzymatic activity); C45S (the mutant shows stongly reduced activity compared to the wild type enzyme); I200G (the mutant also exhibits activity with NADP+ and shows decreased affinity for NAD+ compared to the wild type enzyme); I200V (the mutant also exhibits activity with NADP+ and shows decreased affinity for NAD+ compared to the wild type enzyme)
Subunits: homodimer (2 * 56000, SDS-PAGE)
Molecular weight: 56000 Da (2 * 56000, SDS-PAGE); 112000 Da (gel filtration)
pH optimum: 8
Oxidation stability: Oxidation leads to a decrease in enzymatic activities to less than 25-35% of the activity of the corresponding reduced form. Reduction of oxidized isoform ALDH3H1 after incubation with 10 mM dithiothreitol for 1 h results in a good recovery of activity to about 83% of the initial activity, but to only 44% after reduction with 10 mM GSH
Cloning: expressed in Escherichia coli BL21(DE3) cells
Purification: His-tag binding column chromatography

Lee, Y.C.; Lin, D.T.; Ong, P.L.; Chen, H.L.; Lo, H.F.; Lin, L.L. Contribution of conserved Glu255 and Cys289 residues to catalytic activity of recombinant aldehyde dehydrogenase from Bacillus licheniformis (2011), Biochemistry, 76, 1233-1241.
Organisms: Bacillus licheniformis
Substrates and products: propionaldehyde + NAD+ + H2O -> propionate + NADH + H+
Cofactors: NAD+
Variants: C289D (enzyme activity is nearly abolished in this mutant); C289P (enzyme activity is nearly abolished in this mutant); C289R (enzyme activity is nearly abolished in this mutant); E255D (the mutant enzyme shows severely diminished activity); E255K (the mutant enzyme shows severely diminished activity)
Subunits: x * 53000, SDS-PAGE
Molecular weight: 53000 Da (x * 53000, SDS-PAGE)
Cloning: expressed in Escherichia coli M15 (pREP4) cells
Purification: Ni2+-NTA resin column chromatography

Mukhopadhyay, A.; Wei, B.; Weiner, H. Mitochondrial NAD dependent aldehyde dehydrogenase either from yeast or human replaces yeast cytoplasmic NADP dependent aldehyde dehydrogenase for the aerobic growth of yeast on ethanol (2013), Biochim. Biophys. Acta, 1830, 3391-3398.
Organisms: Homo sapiens, Saccharomyces cerevisiae
Cofactors: NAD+ [Homo sapiens, Saccharomyces cerevisiae]
Localisation: mitochondrion [Homo sapiens, Saccharomyces cerevisiae]
Cloning: expressed in Escherichia coli BL21 cells [Homo sapiens, Saccharomyces cerevisiae]
Purification: nickel column chromatography [Homo sapiens, Saccharomyces cerevisiae]

Li, Y.; Su, M.; Ge, X.; Tian, P. Enhanced aldehyde dehydrogenase activity by regenerating NAD+ in Klebsiella pneumoniae and implications for the glycerol dissimilation pathways (2013), Biotechnol. Lett., 35, 1609-1615.
Organisms: Klebsiella pneumoniae, Saccharomyces cerevisiae
Substrates and products: 3-hydroxypropaldehyde + NAD+ + H2O -> 3-hydroxypropionate + NADH + H+ [Klebsiella pneumoniae]; propionaldehyde + NAD+ + H2O -> propionate + NADH + H+ [Saccharomyces cerevisiae]
Cofactors: NAD+ [Saccharomyces cerevisiae, Klebsiella pneumoniae]
Cloning: expressed in Klebsielle pneumoniae [Saccharomyces cerevisiae]

Saw, Y.T.; Yang, J.; Ng, S.K.; Liu, S.; Singh, S.; Singh, M.; Welch, W.R.; Tsuda, H.; Fong, W.P.; Thompson, D.; Vasiliou, V.; Berkowitz, R.S.; Ng, S.W. Characterization of aldehyde dehydrogenase isozymes in ovarian cancer tissues and sphere cultures (2012), BMC Cancer, 12, 329.
Organisms: Homo sapiens
Cofactors: NAD+
Expression: up-regulated (protein and mRNA expression of all ALDH isozymes is elevated in the mucinous and endometrioid ovarian epithelial tumors than in serous and clear cell tumors)
Source tissue: adenocarcinoma cell (ovarain); ovary
Subunits: x * about 55000, SDS-PAGE

Moreb, J.S.; Ucar, D.; Han, S.; Amory, J.K.; Goldstein, A.S.; Ostmark, B.; Chang, L.J. The enzymatic activity of human aldehyde dehydrogenases 1A2 and 2 (ALDH1A2 and ALDH2) is detected by Aldefluor, inhibited by diethylaminobenzaldehyde and has significant effects on cell proliferation and drug resistance (2012), Chem. Biol. Interact., 195, 52-60.
Organisms: Homo sapiens
Substrates and products: propionaldehyde + NAD+ + H2O -> propionate + NADH + H+
Cofactors: NAD+
Inhibitors (-): diethylaminobenzaldehyde (0.025 mM diethylaminobenzaldehyde inhibits about 80% of the enzymatic activity); Disulfiram (0.025 mM diethylaminobenzaldehyde inhibits about 20-30% of the enzymatic activity)
Function: physiological function (the proliferation rate and the ability to form colonies is significantly increased by the overexpression of isoform ALDH2)
Localisation: mitochondrion
Cloning: expressed in Escherichia coli K-562 and H-1299 cells
Application: medicine (ALDH isoenzymes play a major role in the biology and drug resistance of various malignant cells)

Khanna, M.; Chen, C.H.; Kimble-Hill, A.; Parajuli, B.; Perez-Miller, S.; Baskaran, S.; Kim, J.; Dria, K.; Vasiliou, V.; Mochly-Rosen, D.; Hurley, T.D. Discovery of a novel class of covalent inhibitor for aldehyde dehydrogenases (2011), J. Biol. Chem., 286, 43486-43494.
Organisms: Homo sapiens
Substrates and products: propionaldehyde + NAD+ + H2O -> propionate + NADH + H+
Cofactors: NAD+
Inhibitors (-): 1-(4-chlorophenyl)-3-(1-piperidinyl)-1-propanone; 3-(1-azepanyl)-1-phenyl-1-propanone; 3-(dimethylamino)-1-(3-fluoro-4-methoxyphenyl)-1-propanone; 3-(dimethylamino)-1-(4-ethylphenyl)-1-propanone
IC50: 0.0022 mM for 3-(1-azepanyl)-1-phenyl-1-propanone (isoform ALDH1A1, pH and temperature not specified in the publication); 0.0025 mM for 3-(dimethylamino)-1-(3-fluoro-4-methoxyphenyl)-1-propanone (isoform ALDH1A1, pH and temperature not specified in the publication); 0.0054 mM for 3-(dimethylamino)-1-(4-ethylphenyl)-1-propanone (isoform ALDH2, pH and temperature not specified in the publication); 0.0064 mM for 3-(dimethylamino)-1-(3-fluoro-4-methoxyphenyl)-1-propanone (isoform ALDH2, pH and temperature not specified in the publication); 0.0068 mM for 1-(4-chlorophenyl)-3-(1-piperidinyl)-1-propanone (isoform ALDH1A1, pH and temperature not specified in the publication); 0.0079 mM for 3-(dimethylamino)-1-(4-ethylphenyl)-1-propanone (isoform ALDH1A1, pH and temperature not specified in the publication); 0.0083 mM for 1-(4-chlorophenyl)-3-(1-piperidinyl)-1-propanone (isoform ALDH2, pH and temperature not specified in the publication); 0.0086 mM for 3-(1-azepanyl)-1-phenyl-1-propanone (isoform ALDH2, pH and temperature not specified in the publication)
Crystal structure: isoform ALDH2, using 100 mM Na-ACES buffer, pH 6.4-6.6, 100 mM guanidine-HCl, 10 mM MgCl2, and 4 mM dithiothreitol and 16-17% (w/v) PEG 6000
Purification: ammonium sulfate precipitation, column chromatography, and gel filtration

Yoval-Sanchez, B.; Pardo, J.P.; Rodriguez-Zavala, J.S. New insights into the half-of-the-sites reactivity of human aldehyde dehydrogenase 1A1 (2013), Proteins, 81, 1330-1339.
Organisms: Homo sapiens
Substrates and products: acrolein + NAD+ + H2O -> ? + NADH + H+; glyceraldehyde + NAD+ + H2O -> glycerate + NADH + H+; malondialdehyde + NAD+ + H2O -> ? + NADH + H+; no activity with aromatic aldehydes such as benzaldehyde, nitrobenzaldehyde, methoxybenzaldehyde, or phenylacetaldehyde; propionaldehyde + NAD+ + H2O -> propionate + NADH + H+
Cofactors: NAD+
Inhibitors (-): acrolein; arsenite (47% residual activity at 1 mM arsenite at pH 9.5, 28% residual activity at 2 mM arsenite at pH 7.4); Chloroacetaldehyde (86% residual activity at 1 mM chloroacetaldehyde at pH 9.5); Mg2+ (wild type enzyme activity is inhibited (64%) by Mg2+ at pH 7.4, whereas the GFP-tagged enzyme activity is not affected by Mg2+); not influenced by acetaldehyde
KM: 0.0043 mM for malondialdehyde (wild type isoform ALDH1A1, in 100 mM sodium diphosphate (pH 9.5), at 25°C); 0.009 mM for acrolein (wild type isoform ALDH1A1, in 100 mM sodium diphosphate (pH 9.5), at 25°C); 0.011 mM for NAD+ (wild type isoform ALDH1A1, in 100 mM sodium diphosphate (pH 9.5), at 25°C); 0.012 mM for propionaldehyde (wild type isoform ALDH1A1, in 100 mM sodium diphosphate (pH 9.5), at 25°C); 0.136 mM for NAD+ (mutant S82A/D80G of isoform ALDH1A1, in 100 mM sodium diphosphate (pH 9.5), at 25°C); 0.189 mM for propionaldehyde (mutant S82A/D80G of isoform ALDH1A1, in 100 mM sodium diphosphate (pH 9.5), at 25°C); 0.595 mM for glyceraldehyde (wild type isoform ALDH1A1, in 100 mM sodium diphosphate (pH 9.5), at 25°C)
Localisation: cytosol
Variants: D80G/S82A (the unstable mutant starts to denature at urea concentrations below 0.5 M, reaching half of the denaturation at 1.2 M urea)
Subunits: homodimer (2 * 85000, GFP-tagged enzyme, SDS-PAGE); homotetramer (4 * 50000, SDS-PAGE)
Molecular weight: 50000 Da (4 * 50000, SDS-PAGE); 85000 Da (2 * 85000, GFP-tagged enzyme, SDS-PAGE); 170000 Da (GFP-tagged enzyme, gel filtration)
Stability: urea concentrations higher than 4.5 M almost completely denature wild type isoform ALDH1A1
Cloning: the GFP-tagged enzyme is expressed in Escherichia coli BL21(DE3) pLysS cells
Purification: nickel chelating Sepharose column chromatography

Agarwal, V.; Peck, S.C.; Chen, J.H.; Borisova, S.A.; Chekan, J.R.; van der Donk, W.A.; Nair, S.K. Structure and function of phosphonoacetaldehyde dehydrogenase: the missing link in phosphonoacetate formation (2014), Chem. Biol., 21, 125-135.
Organisms: Sinorhizobium meliloti
Natural substrates and products: phosphonoacetaldehyde + NAD+ + H2O -> phosphonoacetate + NADH + H+
Substrates and products: 3-oxopropylphosphonate + NAD+ + H2O -> ?; glyceraldehyde-3-phosphate + NAD+ + H2O -> ?
Cofactors: NAD+
Metals and ions: Fe2+ (required)
Activators (+): ascorbate (required)
KM: 0.0032 mM for phosphonoacetaldehyde (wild type enzyme, with NAD+ in 50 mM HEPES, pH 7.5 supplemented with 10 mM MgSO4 for 5 min at 30°C); 0.005 mM for phosphonoacetaldehyde (mutant enzyme R290A, with NAD+ in 50 mM HEPES, pH 7.5 supplemented with 10 mM MgSO4 for 5 min at 30°C); 0.009 mM for phosphonoacetaldehyde (mutant enzyme R108A, with NAD+ in 50 mM HEPES, pH 7.5 supplemented with 10 mM MgSO4 for 5 min at 30°C); 0.018 mM for NAD+ (mutant enzyme R108A, with NAD+ in 50 mM HEPES, pH 7.5 supplemented with 10 mM MgSO4 for 5 min at 30°C); 0.019 mM for phosphonoacetaldehyde (mutant enzyme E385A, with NAD+ in 50 mM HEPES, pH 7.5 supplemented with 10 mM MgSO4 for 5 min at 30°C); 0.029 mM for phosphonoacetaldehyde (mutant enzyme N158A, with NAD+ in 50 mM HEPES, pH 7.5 supplemented with 10 mM MgSO4 for 5 min at 30°C); 0.04 mM for NAD+ (mutant enzyme N158A, with NAD+ in 50 mM HEPES, pH 7.5 supplemented with 10 mM MgSO4 for 5 min at 30°C); 0.054 mM for NAD+ (mutant enzyme R447A, with NAD+ in 50 mM HEPES, pH 7.5 supplemented with 10 mM MgSO4 for 5 min at 30°C); 0.058 mM for NAD+ (wild type enzyme, with NAD+ in 50 mM HEPES, pH 7.5 supplemented with 10 mM MgSO4 for 5 min at 30°C); 0.075 mM for NAD+ (mutant enzyme R290A, with NAD+ in 50 mM HEPES, pH 7.5 supplemented with 10 mM MgSO4 for 5 min at 30°C); 0.15 mM for phosphonoacetaldehyde (mutant enzyme R447A, with NAD+ in 50 mM HEPES, pH 7.5 supplemented with 10 mM MgSO4 for 5 min at 30°C); 0.37 mM for NAD+ (mutant enzyme E385A, with NAD+ in 50 mM HEPES, pH 7.5 supplemented with 10 mM MgSO4 for 5 min at 30°C)
kcat: 0.01 s-1 for phosphonoacetaldehyde (mutant enzyme N158A, with NAD+ in 50 mM HEPES, pH 7.5 supplemented with 10 mM MgSO4 for 5 min at 30°C); 0.051 s-1 for phosphonoacetaldehyde (mutant enzyme R108A, with NAD+ in 50 mM HEPES, pH 7.5 supplemented with 10 mM MgSO4 for 5 min at 30°C); 0.076 s-1 for phosphonoacetaldehyde (mutant enzyme R447A, with NAD+ in 50 mM HEPES, pH 7.5 supplemented with 10 mM MgSO4 for 5 min at 30°C); 0.12 s-1 for phosphonoacetaldehyde (mutant enzyme R290A, with NAD+ in 50 mM HEPES, pH 7.5 supplemented with 10 mM MgSO4 for 5 min at 30°C); 0.19 s-1 for phosphonoacetaldehyde (mutant enzyme E385A, with NAD+ in 50 mM HEPES, pH 7.5 supplemented with 10 mM MgSO4 for 5 min at 30°C); 2.2 s-1 for phosphonoacetaldehyde (wild type enzyme, with NAD+ in 50 mM HEPES, pH 7.5 supplemented with 10 mM MgSO4 for 5 min at 30°C)
Variants: E385A (the mutation results in 10fold reduction in kcat, with an approximately 6fold higher KM,NAD+); N158A (the mutation results in a 200fold decrease in kcat); R108A (the mutation leads to a 40fold decrease in kcat and a 3fold increase in KM,PnAA); R290A (the mutation results in a 20fold decrease in kcat with a slightly elevated KM,PnAA relative to wild type); R447A (the mutation reduces the kcat 30fold and increases the KM,PnAA 50fold)
Crystal structure: apoenzyme and in complex with PnA und NAD+, hanging drop vapor diffusion method, using 22%-25% PEG3350, 0.1 M sodium cacodylate (pH 6.5), 0.2 M sodium phosphate dibasic, and 5%-10% glycerol
Cloning: expressed in Escherichia coli Rosetta2 cells
Purification: Ni-NTA resin column chromatography and Superdex 75 gel filtration

Cao, Y.; Liao, L.; Xu, X.W.; Oren, A.; Wu, M. Aldehyde dehydrogenase of the haloalkaliphilic archaeon Natronomonas pharaonis and its function in ethanol metabolism (2008), Extremophiles, 12, 849-854.
Organisms: Natronomonas pharaonis
Substrates and products: acetaldehyde + NAD+ + H2O -> acetate + NADH + H+
Cofactors: NADH
Activators (+): KCl (or NaCl, maximum activity at 0.25 M); NaCl (or KCl, maximum activity at 0.25 M)
Expression: up-regulated (gene expression is induced by ethanol)
Subunits: x * 60000, SDS-PAGE
Molecular weight: 60000 Da (x * 60000, SDS-PAGE)
pH optimum: 8
Temperature optimum: 60 °C
Temperature range: 70 °C (inactive above)
Cloning: expression in Escherichia coli

Lin, Y.R.; Hung, H.C.; Leu, J.H.; Wang, H.C.; Kou, G.H.; Lo, C.F. The role of aldehyde dehydrogenase and hsp70 in suppression of white spot syndrome virus replication at high temperature (2011), J. Virol., 85, 3517-3525.
Organisms: Penaeus vannamei
Function: physiological function (in white spot syndrome virus- (WSSV-)infected shrimps cultured at 32°C, transcriptional levels of representative immediate-early, early, and late genes are initially higher than those at 25°C. NAD-dependent aldehyde dehydrogenase (ALDH) and the proteasome alpha 4 subunit (proteasome alpha4) are markedly upregulated in WSSV-infected shrimps at 32°C. In addition, hsp70 is upregulated at 32°C. When aldh, proteasome alpha4, and hsp70 are knocked down by double-stranded RNA interference and shrimps are challenged with WSSV, the aldh and hsp70 knockdown shrimps become severely infected at 32°C, while the proteasome alpha4 knockdown shrimps remain uninfected)
Subunits: x * 62400, ESI-MS
Molecular weight: 62400 Da (x * 62400, ESI-MS)
pI: 5.9 (isoelectric focusing)

Zheng, T.; Olson, D.G.; Tian, L.; Bomble, Y.J.; Himmel, M.E.; Lo, J.; Hon, S.; Shaw, A.J.; van Dijken, J.P.; Lynd, L.R. Cofactor specificity of the bifunctional alcohol and aldehyde dehydrogenase (AdhE) in wild-type and mutant Clostridium thermocellum and Thermoanaerobacterium saccharolyticum (2015), J. Bacteriol., 197, 2610-2619.
Organisms: Acetivibrio thermocellus, Acetivibrio thermocellus DSM 1313, Thermoanaerobacterium saccharolyticum, Thermoanaerobacterium saccharolyticum JW/SL-YS485
Substrates and products: acetaldehyde + NAD+ + H2O -> acetate + NADH + H+ [Thermoanaerobacterium saccharolyticum, Acetivibrio thermocellus, Acetivibrio thermocellus DSM 1313, Thermoanaerobacterium saccharolyticum JW/SL-YS485]; acetate + NADH + H+ -> acetaldehyde + NAD+ + H2O [Thermoanaerobacterium saccharolyticum, Acetivibrio thermocellus, Acetivibrio thermocellus DSM 1313, Thermoanaerobacterium saccharolyticum JW/SL-YS485]
Cofactors: NAD+ (preferred cofactor) [Thermoanaerobacterium saccharolyticum, Acetivibrio thermocellus]
KM: 0.088 mM for NADH (at pH 7.0 and 55°C) [Acetivibrio thermocellus]; 1.6 mM for acetaldehyde (at pH 7.0 and 55°C) [Acetivibrio thermocellus]
kcat: 240 s-1 for NADH (at pH 7.0 and 55°C) [Acetivibrio thermocellus]; 240 s-1 for acetaldehyde (at pH 7.0 and 55°C) [Acetivibrio thermocellus]
kcat/KM: 150 mM-1 s-1 for acetaldehyde (at pH 7.0 and 55°C) [Acetivibrio thermocellus]; 2700 mM-1 s-1 for NADH (at pH 7.0 and 55°C) [Acetivibrio thermocellus]
Cloning: expressed in Escherichia coli strains LL346 and LL1040 [Thermoanaerobacterium saccharolyticum, Acetivibrio thermocellus]
Purification: Ni-NTA column chromatography [Thermoanaerobacterium saccharolyticum, Acetivibrio thermocellus]

Zimmerling, J.; Tischler, D.; Großmann, C.; Schlömann, M.; Oelschlägel, M. Characterization of aldehyde dehydrogenases applying an enzyme assay with in situ formation of phenylacetaldehydes (2017), Appl. Biochem. Biotechnol., 182, 1095-1107.
Organisms: Escherichia coli
Substrates and products: 4-chlorophenylacetaldehyde + NAD+ + H2O -> 4-chlorophenylacetate + NADH + H+; 4-fluorophenylacetaldehyde + NAD+ + H2O -> 4-fluorophenylacetate + NADH + H+; the enzyme shows 11% activity with NADP+ compared to NAD+. No activity with phenazine methosulfate; phenylacetaldehyde + NAD+ + H2O -> phenylacetate + NADH + H+ (best substrate)
Cofactors: NAD+ (most suitable cofactor)
KM: 0.02 mM for phenylacetaldehyde (at pH 7.7 and 25°C); 0.5 mM for NAD+ (at pH 7.7 and 25°C)
Thermal stability: -20-55 °C (after preincubation of the protein at -20 to 45°C, residual activities of 82.7 to 100% are measured. After storage at 50°C, this enzyme shows an activity of about 63.1%, whereas significant enzyme inactivation is observed after incubation at 55°C)
Storage: -20°C, purified enzyme, 3 months, 52% loss of activity; 0°C, purified enzyme, 3 months, 46% loss of activity
Cloning: expressed in Escherichia coli BL21 (DE3) pLysS cells

Luo, M.; Tanner, J.J. Structural basis of substrate recognition by aldehyde dehydrogenase 7A1 (2015), Biochemistry, 54, 5513-5522.
Organisms: Homo sapiens
Natural substrates and products: alpha-aminoadipate semialdehyde + NAD+ + H2O -> alpha-aminoadipate + NADH + H+
Cofactors: NAD+
Localisation: cytosol
Crystal structure: apoenzyme and in complex with L-2-aminoadipate or NAD+, sitting drop vapor diffusion method, using 0.1 M MgCl2, 0.1 M sodium acetate trihydrate, 0.1 M Tris-HCl (pH 8.0) and 20% (w/v) PEG 4000, or 0.1 M HEPES (pH 7.5), 0.1 M MgCl2 and 20% (w/v) PEG 3350, or 0.2 M ammonium sulfate, 20% (w/v) polyethylene glycol (PEG) 3350 and 0.1 mM Bis-Tris (pH 6.5)

Stiti, N.; Podgorska, K.; Bartels, D. Aldehyde dehydrogenase enzyme ALDH3H1 from Arabidopsis thaliana: Identification of amino acid residues critical for cofactor specificity (2014), Biochim. Biophys. Acta, 1844, 681-693.
Organisms: Arabidopsis thaliana
Substrates and products: hexanal + NAD+ + H2O -> hexanoate + NADH + H+; no activity with NADP+; nonanal + NAD+ + H2O -> nonanoate + NADH + H+; trans-2-hexenal + NAD+ + H2O -> (E)-hex-2-enoate + NADH + H+; trans-2-nonenal + NAD+ + H2O -> (E)-non-2-enoate + NADH + H+
Cofactors: NAD+
KM: 0.003 mM for trans-2-nonenal (wild type enzyme, at pH 8.0 and 25°C); 0.008 mM for Nonanal (wild type enzyme, at pH 8.0 and 25°C); 0.0322 mM for trans-2-nonenal (mutant enzyme E149T/V178R/I200V, at pH 8.0 and 25°C); 0.065 mM for Nonanal (mutant enzyme E149T/V178R/I200V, at pH 8.0 and 25°C); 0.071 mM for hexanal (wild type enzyme, at pH 8.0 and 25°C); 0.072 mM for hexanal (mutant enzyme E149T/V178R/I200V, at pH 8.0 and 25°C); 0.18 mM for trans-2-hexenal (wild type enzyme, at pH 8.0 and 25°C); 0.199 mM for trans-2-hexenal (mutant enzyme E149T/V178R/I200V, at pH 8.0 and 25°C); 0.421 mM for NAD+ (wild type enzyme, with hexanal as cosubstrate, at pH 8.0 and 25°C); 0.441 mM for NAD+ (mutant enzyme E149D, with hexanal as cosubstrate, at pH 8.0 and 25°C); 0.496 mM for NAD+ (mutant enzyme I200V, with hexanal as cosubstrate, at pH 8.0 and 25°C); 0.564 mM for NAD+ (mutant enzyme E149T/I200V, with trans-2-nonenal as cosubstrate, at pH 8.0 and 25°C); 0.63 mM for NAD+ (mutant enzyme E149N, with hexanal as cosubstrate, at pH 8.0 and 25°C); 0.886 mM for NAD+ (mutant enzyme E149Q, with hexanal as cosubstrate, at pH 8.0 and 25°C); 0.991 mM for NAD+ (mutant enzyme E149D/I200V, with hexanal as cosubstrate, at pH 8.0 and 25°C); 0.992 mM for NAD+ (mutant enzyme E149N/I200V, with hexanal as cosubstrate, at pH 8.0 and 25°C); 1.068 mM for NAD+ (mutant enzyme E149T/V178R/I200V, with trans-2-nonenal as cosubstrate, at pH 8.0 and 25°C); 1.092 mM for NAD+ (mutant enzyme E149T/I200V, with trans-2-hexenal as cosubstrate, at pH 8.0 and 25°C); 1.262 mM for NAD+ (mutant enzyme E149T, with hexanal as cosubstrate, at pH 8.0 and 25°C); 1.622 mM for NAD+ (mutant enzyme E149T/V178R/I200V, with trans-2-hexenal as cosubstrate, at pH 8.0 and 25°C); 1.648 mM for NAD+ (mutant enzyme E149T/I200V, with hexanal as cosubstrate, at pH 8.0 and 25°C); 1.649 mM for NAD+ (mutant enzyme E149T/I200V, with hexanal as cosubstrate, at pH 8.0 and 25°C); 1.829 mM for NAD+ (mutant enzyme E149T/I200V, with nonanal as cosubstrate, at pH 8.0 and 25°C); 1.856 mM for NAD+ (mutant enzyme E149Q/I200V, with hexanal as cosubstrate, at pH 8.0 and 25°C); 2.115 mM for NAD+ (mutant enzyme E149T/V178R/I200V, with nonanal as cosubstrate, at pH 8.0 and 25°C); 2.524 mM for NAD+ (mutant enzyme E149T/V178R/I200V, with hexanal as cosubstrate, at pH 8.0 and 25°C); 3.218 mM for NAD+ (mutant enzyme I200G, with hexanal as cosubstrate, at pH 8.0 and 25°C); 3.418 mM for NAD+ (mutant enzyme E149T/I200G, with hexanal as cosubstrate, at pH 8.0 and 25°C); 3.651 mM for NAD+ (mutant enzyme E149D/I200G, with hexanal as cosubstrate, at pH 8.0 and 25°C); 4.059 mM for NAD+ (mutant enzyme E149Q/I200G, with hexanal as cosubstrate, at pH 8.0 and 25°C); 4.136 mM for NAD+ (mutant enzyme E149N/I200G, with hexanal as cosubstrate, at pH 8.0 and 25°C)
kcat: 1.1 s-1 for trans-2-hexenal (mutant enzyme E149T/V178R/I200V, at pH 8.0 and 25°C); 1.8 s-1 for NAD+ (mutant enzyme E149T/V178R/I200V, with trans-2-hexenal as cosubstrate, at pH 8.0 and 25°C); 2.2 s-1 for trans-2-hexenal (wild type enzyme, at pH 8.0 and 25°C); 2.2 s-1 for NAD+ (mutant enzyme E149T/I200V, with trans-2-nonenal as cosubstrate, at pH 8.0 and 25°C); 2.7 s-1 for trans-2-nonenal (wild type enzyme, at pH 8.0 and 25°C); 3.1 s-1 for NAD+ (mutant enzyme E149T/I200V, with trans-2-hexenal as cosubstrate, at pH 8.0 and 25°C); 3.8 s-1 for trans-2-nonenal (mutant enzyme E149T/V178R/I200V, at pH 8.0 and 25°C); 4 s-1 for NAD+ (mutant enzyme E149T/V178R/I200V, with trans-2-nonenal as cosubstrate, at pH 8.0 and 25°C); 8.2 s-1 for hexanal (mutant enzyme E149T/V178R/I200V, at pH 8.0 and 25°C); 10.2 s-1 for NAD+ (mutant enzyme E149T, with hexanal as cosubstrate, at pH 8.0 and 25°C); 10.7 s-1 for NAD+ (mutant enzyme E149D, with hexanal as cosubstrate, at pH 8.0 and 25°C); 11.2 s-1 for hexanal (wild type enzyme, at pH 8.0 and 25°C); 11.4 s-1 for NAD+ (mutant enzyme E149Q/I200V, with hexanal as cosubstrate, at pH 8.0 and 25°C); 12.2 s-1 for NAD+ (mutant enzyme E149T/V178R/I200V, with hexanal as cosubstrate, at pH 8.0 and 25°C); 12.4 s-1 for NAD+ (mutant enzyme E149D/I200V, with hexanal as cosubstrate, at pH 8.0 and 25°C); 12.7 s-1 for NAD+ (mutant enzyme E149Q, with hexanal as cosubstrate, at pH 8.0 and 25°C); 12.7 s-1 for NAD+ (mutant enzyme E149T/V178R/I200V, with nonanal as cosubstrate, at pH 8.0 and 25°C); 13 s-1 for Nonanal (mutant enzyme E149T/V178R/I200V, at pH 8.0 and 25°C); 13.1 s-1 for NAD+ (mutant enzyme E149N/I200V, with hexanal as cosubstrate, at pH 8.0 and 25°C); 15.7 s-1 for NAD+ (mutant enzyme E149T/I200V, with hexanal as cosubstrate, at pH 8.0 and 25°C); 16.3 s-1 for NAD+ (mutant enzyme I200G, with hexanal as cosubstrate, at pH 8.0 and 25°C); 16.6 s-1 for NAD+ (mutant enzyme E149N, with hexanal as cosubstrate, at pH 8.0 and 25°C); 17.2 s-1 for NAD+ (wild type enzyme, with hexanal as cosubstrate, at pH 8.0 and 25°C); 17.9 s-1 for Nonanal (wild type enzyme, at pH 8.0 and 25°C); 18 s-1 for NAD+ (mutant enzyme E149T/I200V, with nonanal as cosubstrate, at pH 8.0 and 25°C); 18.5 s-1 for NAD+ (mutant enzyme I200V, with hexanal as cosubstrate, at pH 8.0 and 25°C); 20.1 s-1 for NAD+ (mutant enzyme E149Q/I200G, with hexanal as cosubstrate, at pH 8.0 and 25°C); 23.2 s-1 for NAD+ (mutant enzyme E149D/I200G, with hexanal as cosubstrate, at pH 8.0 and 25°C); 26.9 s-1 for NAD+ (mutant enzyme E149N/I200G, with hexanal as cosubstrate, at pH 8.0 and 25°C); 33.9 s-1 for NAD+ (mutant enzyme E149T/I200G, with hexanal as cosubstrate, at pH 8.0 and 25°C)
kcat/KM: 1.1 mM-1 s-1 for NAD+ (mutant enzyme E149T/V178R/I200V, with trans-2-hexenal as cosubstrate, at pH 8.0 and 25°C); 2.8 mM-1 s-1 for NAD+ (mutant enzyme E149T/I200V, with trans-2-hexenal as cosubstrate, at pH 8.0 and 25°C); 3.8 mM-1 s-1 for NAD+ (mutant enzyme E149T/V178R/I200V, with trans-2-nonenal as cosubstrate, at pH 8.0 and 25°C); 4 mM-1 s-1 for NAD+ (mutant enzyme E149T/I200V, with trans-2-nonenal as cosubstrate, at pH 8.0 and 25°C); 4.8 mM-1 s-1 for NAD+ (mutant enzyme E149T/V178R/I200V, with hexanal as cosubstrate, at pH 8.0 and 25°C); 5 mM-1 s-1 for NAD+ (mutant enzyme E149Q/I200G, with hexanal as cosubstrate, at pH 8.0 and 25°C); 5.1 mM-1 s-1 for NAD+ (mutant enzyme I200G, with hexanal as cosubstrate, at pH 8.0 and 25°C); 5.3 mM-1 s-1 for trans-2-hexenal (mutant enzyme E149T/V178R/I200V, at pH 8.0 and 25°C); 6 mM-1 s-1 for NAD+ (mutant enzyme E149T/V178R/I200V, with nonanal as cosubstrate, at pH 8.0 and 25°C); 6.1 mM-1 s-1 for NAD+ (mutant enzyme E149Q/I200V, with hexanal as cosubstrate, at pH 8.0 and 25°C); 6.4 mM-1 s-1 for NAD+ (mutant enzyme E149D/I200G, with hexanal as cosubstrate, at pH 8.0 and 25°C); 6.5 mM-1 s-1 for NAD+ (mutant enzyme E149N/I200G, with hexanal as cosubstrate, at pH 8.0 and 25°C); 8.1 mM-1 s-1 for NAD+ (mutant enzyme E149T, with hexanal as cosubstrate, at pH 8.0 and 25°C); 9.5 mM-1 s-1 for NAD+ (mutant enzyme E149T/I200V, with hexanal as cosubstrate, at pH 8.0 and 25°C); 9.9 mM-1 s-1 for NAD+ (mutant enzyme E149T/I200G, with hexanal as cosubstrate, at pH 8.0 and 25°C); 9.9 mM-1 s-1 for NAD+ (mutant enzyme E149T/I200V, with nonanal as cosubstrate, at pH 8.0 and 25°C); 12.4 mM-1 s-1 for trans-2-hexenal (wild type enzyme, at pH 8.0 and 25°C); 12.5 mM-1 s-1 for NAD+ (mutant enzyme E149D/I200V, with hexanal as cosubstrate, at pH 8.0 and 25°C); 13.2 mM-1 s-1 for NAD+ (mutant enzyme E149N/I200V, with hexanal as cosubstrate, at pH 8.0 and 25°C); 14.3 mM-1 s-1 for NAD+ (mutant enzyme E149Q, with hexanal as cosubstrate, at pH 8.0 and 25°C); 24.3 mM-1 s-1 for NAD+ (mutant enzyme E149D, with hexanal as cosubstrate, at pH 8.0 and 25°C); 26.3 mM-1 s-1 for NAD+ (mutant enzyme E149N, with hexanal as cosubstrate, at pH 8.0 and 25°C); 37.3 mM-1 s-1 for NAD+ (mutant enzyme I200V, with hexanal as cosubstrate, at pH 8.0 and 25°C); 40.9 mM-1 s-1 for NAD+ (wild type enzyme, with hexanal as cosubstrate, at pH 8.0 and 25°C); 115 mM-1 s-1 for hexanal (mutant enzyme E149T/V178R/I200V, at pH 8.0 and 25°C); 120 mM-1 s-1 for trans-2-nonenal (mutant enzyme E149T/V178R/I200V, at pH 8.0 and 25°C); 154 mM-1 s-1 for hexanal (wild type enzyme, at pH 8.0 and 25°C); 213 mM-1 s-1 for Nonanal (mutant enzyme E149T/V178R/I200V, at pH 8.0 and 25°C); 918 mM-1 s-1 for trans-2-nonenal (wild type enzyme, at pH 8.0 and 25°C); 2166 mM-1 s-1 for Nonanal (wild type enzyme, at pH 8.0 and 25°C)
Variants: E149D (the mutant shows reduced catalytic efficiency compared to the wild type enzyme); E149D/I200G (the mutant shows reduced catalytic efficiency compared to the wild type enzyme); E149D/I200V (the mutant shows reduced catalytic efficiency compared to the wild type enzyme); E149N (the mutant shows reduced catalytic efficiency compared to the wild type enzyme); E149N/I200G (the mutant shows reduced catalytic efficiency compared to the wild type enzyme); E149N/I200V (the mutant shows reduced catalytic efficiency compared to the wild type enzyme); E149Q (the mutant shows reduced catalytic efficiency compared to the wild type enzyme); E149Q/I200G (the mutant shows reduced catalytic efficiency compared to the wild type enzyme); E149Q/I200V (the mutant shows reduced catalytic efficiency compared to the wild type enzyme); E149T (the mutant shows reduced catalytic efficiency compared to the wild type enzyme); E149T/I200G (the mutant shows reduced catalytic efficiency compared to the wild type enzyme); E149T/I200V (the mutant shows a good catalysis with NADP+ compared to the wild type enzyme); E149T/V178R/I200V (the mutant uses NADP+ with almost 7fold higher catalytic efficiency compared to NAD+); I200G (the mutant shows reduced catalytic efficiency compared to the wild type enzyme); I200V (the mutant shows reduced catalytic efficiency compared to the wild type enzyme)
Cloning: expressed in Escherichia coli BL21(DE3) cells
Purification: nickel affinity column chromatography, and Superdex 200 gel filtration

Enzyme: EC 1.2.1.3: aldehyde dehydrogenase (NAD+).
Ngo 2013, Names used: ALDH [Bacillus cereus]
Eggert 2012, Names used: ALDH; NAD-aldehyde dehydrogenase
Stiti 2011, Names used: ALDH3H1 (cytosolic isoform)
Lee 2011, Names used: ALDH
Mukhopadhyay 2013, Names used: ALDH2 [Homo sapiens, Saccharomyces cerevisiae]
Li 2013, Names used: ALD4 [Saccharomyces cerevisiae]; ALDH [Klebsiella pneumoniae]
Saw 2012, Names used: ALDH1A1 (isozyme); Aldh1a3 (isozyme); ALDH3A2 (isozyme); Aldh3b1 (isozyme); Aldh7a1 (isozyme)
Moreb 2012, Protein: ALDH2 (P05091)
Moreb 2012, Names used: ALDH2 (isoform)
Khanna 2011, Names used: ALD1A1 (isoform); ALDH2 (isoform)
Yoval-Sanchez 2013, Names used: aldehyde dehydrogenase 1A1 (isoform); ALDH1A1 (isoform)
Agarwal 2014, Protein: phnY (Q92UV7)
Agarwal 2014, Names used: phnY; phosphonoacetaldehyde oxidase
Cao 2008, Protein: aldH2 (A0A1U7EWW7)
Cao 2008, Names used: ALDH2
Zheng 2015, Names used: ADH [Thermoanaerobacterium saccharolyticum, Acetivibrio thermocellus]; AdhE (bifunctional protein with alcohol dehydrogenase and aldehyde dehydrogenase activities) [Thermoanaerobacterium saccharolyticum, Acetivibrio thermocellus]
Zimmerling 2017, Names used: FeaB-K-12; phenylacetaldehyde dehydrogenase
Luo 2015, Protein: ALDH7A1 (P49419)
Luo 2015, Names used: aldehyde dehydrogenase 7A1; Aldh7a1
Stiti 2014, Protein: ALDH3H1 (Q70DU8)
Stiti 2014, Names used: ALDH3H1